A compound

## Properties
Formula: C6H13O9P
Exact mass: 260.0297
Mol weight: 260.14

## Reactions
ATP + D-Glucose <=> ADP + this compound (R00299, EC 2.7.1.1, 2.7.1.2)
this compound + H2O <=> D-Glucose + Orthophosphate (R00303, EC 3.1.3.58, 3.1.3.9)
ITP + D-Glucose <=> IDP + this compound (R00725, EC 2.7.1.1)
this compound <=> D-Fructose 6-phosphate (R00771, EC 5.3.1.9)
Sorbitol 6-phosphate + NADP+ <=> this compound + NADPH + H+ (R00834, EC 1.1.1.200)
this compound + NADP+ <=> D-Glucono-1,5-lactone 6-phosphate + NADPH + H+ (R00835, EC 1.1.1.363, 1.1.1.49)
UDP-glucose + this compound <=> UDP + alpha,alpha'-Trehalose 6-phosphate (R00836, EC 2.4.1.15)
H2O + alpha,alpha'-Trehalose 6-phosphate <=> D-Glucose + this compound (R00837, EC 3.2.1.122, 3.2.1.93)
H2O + Maltose 6'-phosphate <=> D-Glucose + this compound (R00838, EC 3.2.1.122)
6-Phospho-beta-D-glucosyl-(1,4)-D-glucose + H2O <=> D-Glucose + this compound (R00839, EC 3.2.1.86)
sn-Glycerol 3-phosphate + D-Glucose <=> Glycerol + this compound (R00850, EC 2.7.1.142)
dATP + D-Glucose <=> dADP + this compound (R01139, EC 2.7.1.1)
GDP-glucose + this compound <=> GDP + alpha,alpha'-Trehalose 6-phosphate (R02168, EC 2.4.1.36)
Polyphosphate + D-Glucose <=> Polyphosphate + this compound (R02185, EC 2.7.1.63)
Sucrose 6-phosphate + H2O <=> D-Fructose + this compound (R03921, EC 3.2.1.26)
alpha,alpha'-Trehalose 6-phosphate + Orthophosphate <=> this compound + beta-D-Glucose 1-phosphate (R05767, EC 2.4.1.216)
ADP + D-Glucose <=> AMP + this compound (R05804, EC 2.7.1.147)
UDP-D-glucose + this compound <=> UDP + Trehalose 6-phosphate (R06043, EC 2.4.1.15)
Trehalose 6-phosphate + Orthophosphate <=> this compound + beta-D-Glucose 1-phosphate (R06044, EC 2.4.1.216)
G10518 + H2O <=> D-Glucose + this compound (R06112, EC 3.2.1.86)
H2O + Trehalose 6-phosphate <=> D-Glucose + this compound (R06113, EC 3.2.1.122, 3.2.1.93)
H2O + Maltose 6'-phosphate <=> D-Glucose + this compound (R06115, EC 3.2.1.122)
GDP-glucose + this compound <=> Trehalose 6-phosphate + GDP (R06125, EC 2.4.1.36)
this compound <=> 1D-myo-Inositol 3-phosphate (R07324, EC 5.5.1.4)
Fructoselysine 6-phosphate + H2O <=> L-Lysine + this compound (R08125, EC 3.5.-.-)
Acyl phosphate + D-Glucose <=> Carboxylate + this compound (R08404, EC 2.7.1.61)
this compound <=> 2-Deoxy-scyllo-inosose + Orthophosphate (R08617, EC 4.2.3.124)
D-Glucose 1-phosphate <=> this compound (R08639, EC 5.4.2.2, 5.4.2.5)
this compound + Coenzyme F420 <=> D-Glucono-1,5-lactone 6-phosphate + Reduced coenzyme F420 (R09550, EC 1.1.98.2)
this compound + NAD+ <=> 3-Dehydro-D-glucose 6-phosphate + NADH + H+ (R10519, EC 1.1.1.361)
this compound + NAD+ <=> D-Glucono-1,5-lactone 6-phosphate + NADH + H+ (R10520, EC 1.1.1.363, 1.1.1.388)
beta-D-Glucose 1-phosphate <=> this compound (R11310, EC 5.4.2.6)
ADP-glucose + this compound <=> ADP + alpha,alpha'-Trehalose 6-phosphate (R11783, EC 2.4.1.347)
ATP + Levoglucosan + H2O <=> ADP + this compound (R12746, EC 2.7.1.232)

## Pathways
Starch and sucrose metabolism (map00500)
Streptomycin biosynthesis (map00521)
Neomycin, kanamycin and gentamicin biosynthesis (map00524)
Inositol phosphate metabolism (map00562)
Biosynthesis of various antibiotics (map00998)
Biosynthesis of terpenoids and steroids (map01062)
Metabolic pathways (map01100)
Biosynthesis of secondary metabolites (map01110)
Two-component system (map02020)
Phosphotransferase system (PTS) (map02060)
Insulin secretion (map04911)
Prolactin signaling pathway (map04917)
Thyroid hormone synthesis (map04918)
Insulin resistance (map04931)
Carbohydrate digestion and absorption (map04973)
Biofilm formation - Vibrio cholerae (map05111)
Central carbon metabolism in cancer (map05230)
Diabetic cardiomyopathy (map05415)

## Modules
Glycogen degradation, glycogen => glucose-6P (M00855)
Kanosamine biosynthesis, glucose-6P => kanosamine (M00877)

## Networks
Glycogen metabolism (nt06017)

Name of this compound: D-Glucose 6-phosphate
KEGG compound C00092
Also called: Glucose 6-phosphate; Robison ester

## Cross-references
CAS: 56-73-5
PubChem: 3392
ChEBI: 4170
KNApSAcK: C00007306
PDB-CCD: BG6[PDBj] G6P[PDBj]
NIKKAJI: J166.116G J40.066A
